Reaction: malonyl-CoA (MNXM1106093) + Anthocyanidin-3-O-beta-D-glucosides (MNXM491515) = Anthocyanidin-malonyl-beta-D-glucosides (MNXM491516) + CoA (MNXM727276)
Mass and charge balanced.
Compounds:
- malonyl-CoA (MNXM1106093; chebi:57384), C24H33N7O19P3S, charge -5, SMILES CC(C)(COP(=O)([O-])OP(=O)([O-])OC[C@H]1O[C@@H](N2C=NC3=C2N=CN=C3N)[C@H](O)[C@@H]1OP(=O)([O-])[O-])[C@@H](O)C(=O)NCCC(=O)NCCSC(=O)CC(=O)[O-]
- Anthocyanidin-3-O-beta-D-glucosides (MNXM491515; seedM:cpd22373), C21H12O7*9, charge 1, SMILES [*]C1=C([*])C([*])=C(C2=[O+]C3=C([*])C([*])=C([*])C([*])=C3C=C2O[C@@H]2O[C@H](CO)[C@@H](O)[C@H](O)[C@H]2O)C([*])=C1[*]
- Anthocyanidin-malonyl-beta-D-glucosides (MNXM491516; seedM:cpd22374), C24H13O10*9, charge 0, SMILES [*]C1=C([*])C([*])=C(C2=[O+]C3=C([*])C([*])=C([*])C([*])=C3C=C2O[C@@H]2O[C@@H](COC(=O)CC(=O)[O-])[C@@H](O)[C@H](O)[C@H]2O)C([*])=C1[*]
- CoA (MNXM727276; chebi:57287), C21H32N7O16P3S, charge -4, SMILES CC(C)(COP(=O)([O-])OP(=O)([O-])OC[C@H]1O[C@@H](N2C=NC3=C2N=CN=C3N)[C@H](O)[C@@H]1OP(=O)([O-])[O-])[C@@H](O)C(=O)NCCC(=O)NCCS

The same reaction in each source database:
- ModelSEED: Malonyl-CoA + Anthocyanidin-3-O-beta-D-glucosides = CoA + Anthocyanidin-malonyl-beta-D-glucosides

Names: malonyl-CoA:anthocyanidin-3-O-beta-D-glucoside 6''-O-malonyltransferase; 2.3.1.171-RXN.c; anthocyanin 6''-O-malonyltransferase
EC numbers: 2.3.1.171 (anthocyanin 6''-O-malonyltransferase)
Source identifiers: ModelSEED rxn17466
MetaNetX MNXR174038
